Glycogen storage diseases

Organism: Homo sapiens
Source: Reactome R-HSA-3229121

Parent pathway: Diseases of carbohydrate metabolism
Contains the pathways:
- GSD 0
- SCN4
- GSD XV
- Myoclonic epilepsy of Lafora
- GSD II
- GSD Ib
- GSD 0 (muscle)
- GSD Ia
- GSD IV

The regulated turnover of glycogen plays a central, tissue-specific role in the maintenance of blood glucose levels and in the provision of glucose to tissues such as muscle and brain in response to stress. Defects in the enzymes involved in glycogen turnover are associated with abnormal responses to fasting and exercise that can differ widely in their presentation and severity. Additional symptoms can be the result of accumulation of abnormal products of glycogen metabolism (Hauk et al. 1959; Hers 1964; Shin 2006). Annotations are provided here for diseases due to deficiencies of GYS1 and GYS1 (glycogen synthase 1 and 2; glycogen storage disease type 0 (GSD type 0), of G6PC (glucose-6-phosphatase, GSD type Ia) and the SLC37A4 transporter (GSD type Ib), of GAA (lysosomal acid alpha-glucosidase, GSD type II), of GBE1 (glycogen branching enzyme, GSD type IV), and of GYG1 (glycogenin 1, GSD XV). Two additional diseases, myoclonic epilepsy of Lafora (Roach et al. 2012) and severe congenital neutropenia type 4 (Boztug et al. 2009), are included as they are due to defects in enzymes of glycogen metabolism.
PMID: 19118303, 17027861, 14171618, 22248338, 13670930

Members (sub-pathways included) (16): EPM2A, G6PC1, G6PC3, GAA, GBE1, GYG1, GYG2, GYS1, GYS2, NHLRC1, PPP1R3C, RPS27A, SLC37A4, UBA52, UBB, UBC